# OCLN
Type: protein
Organism: Homo sapiens
Identifier: Q16625
Protein name: Occludin

Curated causal relations that act on it:
PRKCA (Protein kinase C alpha type) up-regulates the activity of OCLN by phosphorylation at Ser340 (DKRFYPEsSYKSTPV).
  Evidence (PMID 11502742; Canis lupus familiaris): Protein kinase C regulates the phosphorylation and cellular localization of occludin. Ser(338) of occludin was identified as an in vitro protein kinase C phosphorylation site using peptide mass fingerprint analysis and electrospray ionization tandem mass spectroscopy. Both the phosphorylation of occludin and its incorporation into tight junctions induced by calcium switch were markedly inhibited by the PKC inhibitor GF-109203X.

PRKCB (Protein kinase C beta type) up-regulates the activity of OCLN by phosphorylation at Ser340 (DKRFYPEsSYKSTPV).
  Evidence (PMID 11502742; Canis lupus familiaris, MDCK cell): Protein kinase C regulates the phosphorylation and cellular localization of occludin. Ser(338) of occludin was identified as an in vitro protein kinase C phosphorylation site using peptide mass fingerprint analysis and electrospray ionization tandem mass spectroscopy. Both the phosphorylation of occludin and its incorporation into tight junctions induced by calcium switch were markedly inhibited by the PKC inhibitor GF-109203X.

PRKCE (Protein kinase C epsilon type) up-regulates OCLN by phosphorylation at Thr438 (LYKRNFDtGLQEYKS), Thr424 (IREYPPItSDQQRQL), Thr404 (HYETDYTtGGESCDE).
  Evidence (PMID 21545357; Homo sapiens): Thr403, thr404, thr424 and thr438 in the occludin c-terminal domain are the predominant sites of pkc_-dependent phosphorylation . The present study demonstrates that pkc_ phosphorylates occludin on specific threonine residues and promotes assembly of epithelial tight junctions.

PRKCG (Protein kinase C gamma type) up-regulates the activity of OCLN by phosphorylation at Ser340 (DKRFYPEsSYKSTPV).
  Evidence (PMID 11502742; Canis lupus familiaris): Protein kinase C regulates the phosphorylation and cellular localization of occludin. Ser(338) of occludin was identified as an in vitro protein kinase C phosphorylation site using peptide mass fingerprint analysis and electrospray ionization tandem mass spectroscopy. Both the phosphorylation of occludin and its incorporation into tight junctions induced by calcium switch were markedly inhibited by the PKC inhibitor GF-109203X.

SNAI1 (Zinc finger protein SNAI1) represses the expression of OCLN by transcriptional regulation.
  Evidence (PMID 12668723; Homo sapiens): Transfection experiments with various promoter constructs as well as electrophoretic mobility assays revealed that Snail binds directly to the E-boxes of the promoters of claudin/occludin genes, resulting in complete repression of their promoter activity.

ITCH (E3 ubiquitin-protein ligase Itchy homolog) destabilizes OCLN by ubiquitination.
  Evidence (PMID 28542131; Homo sapiens): Two mechanisms regarding junction protein turnover were illustrated in this process, that is, the Itch-induced occludin ubiquitination and proteasome degradation, and the caveolae-dependent endocytosis of junction proteins (JAM-A, N-cadherin, and β -catenin), both of which led to the instability of junction apparatus between adjacent SCs and a subsequent damaged BTB.

CSNK2B (Casein kinase II subunit beta) acts, with unknown effect, on OCLN by phosphorylation at Ser408 (DYTTGGEsCDELEED), Thr404 (HYETDYTtGGESCDE).
  Evidence (PMID 12804768; Homo sapiens, ECV-304 cell): Mutagenesis of serine 407 to alanine resulted in reduced ability of the kinase to phosphorylate occludin. The threonine 403 to alanine mutant had a smaller effect but the double mutant (T403/S407A) was even less phosphorylated than either of the single mutants. These data are consistent with the claim that CK2 is the kinase in brain extracts responsible for phosphorylation of occludin.